pxnb (ZFIN:ZDB-GENE-130530-697)
GO-CAM causal activity model. Organism: Danio rerio.

Annotated activities:
- pxnb acts causally upstream of or within myotome development [PMID 28315297]